# (+)-UH232
Type: synthetic organic

Targets:
- D2 receptor [DRD2] (antagonist; pKi 6.4-7.1; human; PMID 8301582, 1975644)
- D2 receptor [Drd2] (antagonist; pKi 6.4; rat; PMID 1975644)
- D3 receptor [Drd3] (antagonist; pKi 7.0; rat; PMID 1975644)
- D3 receptor [DRD3] (antagonist; pKi 7.0-7.4; human; PMID 8301582, 1975644)